PLEKHF2 (pleckstrin homology domain containing, family F (with FYVE domain) member 2)
Signalling relations curated in SPIKE. Organism: Homo sapiens.

Upstream: MYC inhibits (-) PLEKHF2 by transcription regulation. MYC putative target genes [Zeller 2006, PMID 17093053]
Interacts with: UBE2Z (Y2H) [PMID 16189514, 17145710]; NONO (IP) [PMID 16189514]; PROKR1 (Y2H) [PMID 16189514]; APPL1 (Y2H) [PMID 19060904]; RABAC1 (IP) [PMID 16189514]; MAX (IP) [PMID 16189514]; SFN (IP) [PMID 16189514]; GNMT (IP) [PMID 16189514]; CHIC2 (IP) [PMID 16189514]; MEAF6 (Y2H) [PMID 19060904]; LDOC1 (Y2H) [PMID 19060904]; BLOC1S6 (IP) [PMID 16189514]; CCDC85B (Y2H) [PMID 16189514]; GLUL (IP) [PMID 16189514]; RTN1 (IP) [PMID 16189514]; GPBP1L1 (Y2H) [PMID 16189514, 17145710]; PRPSAP1 (IP) [PMID 16189514]; PRKAR1A (IP) [PMID 16189514]; RTN3 (IP) [PMID 16189514]; ZNF263 (IP) [PMID 16189514]; CAVIN2 (IP) [PMID 16189514]; SPEF1 (IP) [PMID 16189514]; RTN4 (IP) [PMID 16189514]; TSC22D3 (IP) [PMID 16189514]; BEND7 (Y2H) [PMID 19060904]
Interacts with: MBIP (IP) [PMID 16189514]